MNXR181847: aldehyde dehydrogenase [NAD(P)+]

Reaction: 21,24-triacontadienal + NADP(+) + H2O = triacontanoate + NADPH
Not balanced or not checked.
Compounds:
- 21,24-triacontadienal (MNXM35532; metacycM:CPD-7890), C30H56O, charge 0, SMILES CCCCC/C=C/C/C=C/CCCCCCCCCCCCCCCCCCCC=O
- NADP(+) (MNXM5; chebi:58349), C21H25N7O17P3, charge -3, SMILES NC(=O)C1=CC=C[N+]([C@@H]2O[C@H](COP(=O)([O-])OP(=O)([O-])OC[C@H]3O[C@@H](N4C=NC5=C4N=CN=C5N)[C@H](OP(=O)([O-])[O-])[C@@H]3O)[C@@H](O)[C@H]2O)=C1
- H2O (WATER; mnx:WATER), H2O, charge 0, SMILES [H]O[H]
- triacontanoate (MNXM61353; chebi:31004), C30H59O2, charge -1, SMILES CCCCCCCCCCCCCCCCCCCCCCCCCCCCCC(=O)[O-]
- NADPH (MNXM738702; chebi:57783), C21H26N7O17P3, charge -4, SMILES NC(=O)C1=CN([C@@H]2O[C@H](COP(=O)([O-])OP(=O)([O-])OC[C@H]3O[C@@H](N4C=NC5=C4N=CN=C5N)[C@H](OP(=O)([O-])[O-])[C@@H]3O)[C@@H](O)[C@H]2O)C=CC1
EC numbers: 1.2.1.5 (aldehyde dehydrogenase [NAD(P)(+)])

The same reaction in each source database:
- ModelSEED rxn36533 (aldehyde dehydrogenase [NAD(P)+]; ALDEHYDE-DEHYDROGENASE-NADORNOP+-RXN.c.metaexp.CPD-7837_CPD-7890_NADP_NADPH; ALDH; aldehyde:NAD(P)+ oxidoreductase): H2O + NADP + 2 H+ + 21,24-triacontadienal = NADPH + melissate
